# 2-hydroxymuconate-semialdehyde hydrolase
KEGG ortholog K10216
Symbol: dmpD, xylF
EC: 3.7.1.9

[Reactions catalysed]
- 2-Hydroxy-2,4-pentadienoate + Formate <=> 2-Hydroxymuconate semialdehyde + H2O (R02604)
- 2-Hydroxy-6-oxoocta-2,4,7-trienoate + H2O <=> 2-Hydroxy-2,4-pentadienoate + Acrylic acid (R05362)
- 2-Hydroxy-5-methyl-cis,cis-muconic semialdehyde + H2O <=> Formate + 2-Hydroxy-cis-hex-2,4-dienoate (R05865)

[Pathways]
- Benzoate degradation (map00362)
- Xylene degradation (map00622)
- Styrene degradation (map00643)
- Metabolic pathways (map01100)
- Microbial metabolism in diverse environments (map01120)
- Degradation of aromatic compounds (map01220)

[Modules]
- Catechol meta-cleavage, catechol => acetyl-CoA / 4-methylcatechol => propanoyl-CoA (M00569)

[Functional classification]
- Enzymes > 3. Hydrolases > 3.7  Acting on carbon-carbon bonds > 3.7.1  In ketonic substances > 3.7.1.9  2-hydroxymuconate-6-semialdehyde hydrolase
- Dioxygenases [br01602.html] > Dioxygenases in aromatic ring cleavage

[Cross-references]
- COG: COG0596
- GO: 0018775

[References]
- Nordlund I and Shingler V. Nucleotide sequences of the meta-cleavage pathway enzymes 2-hydroxymuconic semialdehyde dehydrogenase and 2-hydroxymuconic semialdehyde hydrolase from Pseudomonas CF600. Biochim Biophys Acta 1049:227-30 (1990) PMID:2194577
